Pathway: CMP-3-deoxy-D-manno-octulosonate biosynthesis
Organism: Bordetella bronchiseptica (strain ATCC BAA-588 / NCTC 13252 / RB50) (Alcaligenes bronchisepticus)

Class: Nucleotide-sugar biosynthesis

Sub-pathway: CMP-3-deoxy-D-manno-octulosonate from 3-deoxy-D-manno-octulosonate and CTP
Step 1 of 1: 3-deoxy-manno-octulosonate cytidylyltransferase, gene kdsB (BB2006), UniProt Q7WKU7, EC 2.7.7.38
  3-deoxy-alpha-D-manno-oct-2-ulosonate + CTP = CMP-3-deoxy-beta-D-manno-octulosonate + diphosphate [RHEA:23448]
  Location: Cytoplasm
  Evidence for the pathway: by sequence model
